Relations of Homo sapiens RPL37AP8 in Comparative Toxicogenomics Database, through Pathway Commons

RPL37AP8 is affected by bisphenol A [PMID 29275510]; paracetamol [PMID 22230336].